Reaction: H2O + Coenzyme A <-> Adenosine 3',5'-bisphosphate + 4'-Phosphopantetheine (SABIO-RK)

Arabidopsis thaliana: In phosphorous-containing anhydrides (EC 3.6.1), NUDT15 (Q8GYB1). Source: Molecular characterization of organelle-type Nudix hydrolases in Arabidopsis (PMID 18815383).
  - H2O + Coenzyme A => 4'-Phosphopantetheine + Adenosine 3',5'-bisphosphate; tissue leaf; cofactor Mg2+
Arabidopsis thaliana: In phosphorous-containing anhydrides (EC 3.6.1), NUDT11 (Q8LET2). Source: Molecular characterization of organelle-type Nudix hydrolases in Arabidopsis (PMID 18815383).
  - Coenzyme A + H2O => Adenosine 3',5'-bisphosphate + 4'-Phosphopantetheine; tissue leaf; cofactor Mg2+
Arabidopsis thaliana: NAD+ diphosphatase (EC 3.6.1.22), NUDT11 (Q8LET2). Source: Comprehensive analysis of cytosolic Nudix hydrolases in Arabidopsis thaliana (PMID 15878881).
  - H2O + Coenzyme A => Adenosine 3',5'-bisphosphate + 4'-Phosphopantetheine; cofactor Mg2+
Arabidopsis thaliana: 8-oxo-dGTP diphosphatase (EC 3.6.1.55), NUDT25 (Q9C6Z2). Source: AtNUDX1, an 8-oxo-7,8-dihydro-2'-deoxyguanosine 5'-triphosphate pyrophosphohydrolase, is responsible for eliminating oxidized nucleotides in Arabidopsis (PMID 17804481).
  - Coenzyme A + H2O => 4'-Phosphopantetheine + Adenosine 3',5'-bisphosphate; cofactor Mg2+
Saccharomyces cerevisiae: 8-oxo-dGTP diphosphatase (EC 3.6.1.55).
  - Coenzyme A + H2O => Adenosine 3',5'-bisphosphate + 4'-Phosphopantetheine; rate law Michaelis-Menten; recombinant; pH 7, 37 °C; concentration(unknown compound) 0.00125 mg/ml, kcat 4.6 s^-1, Km(Coenzyme A) 0.00028 M, concentration(Coenzyme A) 0 to 0.0005 M